Purine and Pyrimidine Biosynthesis in Escherichia coli UMN026
Subsystem of iECUMN_1333, a genome-scale metabolic model of Escherichia coli UMN026. It holds 26 reactions and 22 genes.

1. Phosphoribosylaminoimidazole carboxylase (mutase rxn) (AIRC3), EC 5.4.99.18
   5-amino-1-(5-phospho-D-ribosyl)imidazole-4-carboxylate ⇌ 5-phosphoribosyl-5-carboxyaminoimidazole  (cytosol)
   Genes: purE [ECUMN_0563]

2. Aspartate carbamoyltransferase (ASPCT), EC 2.1.3.2
   L-Aspartate + Carbamoyl phosphate → N-Carbamoyl-L-aspartate + H+ + Phosphate  (cytosol)
   Genes: (pyrI [ECUMN_4777] and pyrB [ECUMN_4778]) or pyrB [ECUMN_4778]

3. Dihydroorotase (DHORTS), EC 3.5.2.3
   (S)-Dihydroorotate + H2O ⇌ N-Carbamoyl-L-aspartate + H+  (cytosol)
   Genes: pyrC [ECUMN_1236]

4. CTP synthase (glutamine) (CTPS2), EC 6.3.4.2
   ATP + L-Glutamine + H2O + UTP → ADP + CTP + L-Glutamate + 2 H+ + Phosphate  (cytosol)
   Genes: pyrG [ECUMN_3111]

5. Dihydoorotic acid dehydrogenase (quinone8) (DHORD2)
   (S)-Dihydroorotate + Ubiquinone-8 → Orotate + Ubiquinol-8  (cytosol)
   Genes: pyrD [ECUMN_1134]

6. Orotate phosphoribosyltransferase (ORPT), EC 2.4.2.10
   Orotidine 5'-phosphate + Diphosphate ⇌ Orotate + 5-Phospho-alpha-D-ribose 1-diphosphate  (cytosol)
   Genes: pyrE [ECUMN_4157]

7. Glutamine phosphoribosyldiphosphate amidotransferase (GLUPRT), EC 2.4.2.14
   L-Glutamine + H2O + 5-Phospho-alpha-D-ribose 1-diphosphate → L-Glutamate + Diphosphate + 5-Phospho-beta-D-ribosylamine  (cytosol)
   Genes: purF [ECUMN_2652]

8. Phosphoribosylglycinamide synthase (PRAGSr), EC 6.3.4.13
   ATP + Glycine + 5-Phospho-beta-D-ribosylamine ⇌ ADP + N1-(5-Phospho-D-ribosyl)glycinamide + H+ + Phosphate  (cytosol)
   Genes: purD [ECUMN_4529]

9. Phosphoribosylglycinamide formyltransferase (GARFT), EC 2.1.2.2
   10-Formyltetrahydrofolate + N1-(5-Phospho-D-ribosyl)glycinamide ⇌ N2-Formyl-N1-(5-phospho-D-ribosyl)glycinamide + H+ + 5,6,7,8-Tetrahydrofolate  (cytosol)
   Genes: purN [ECUMN_2814]

10. Phosphoribosylformylglycinamidine synthase (PRFGS), EC 6.3.5.3
   ATP + N2-Formyl-N1-(5-phospho-D-ribosyl)glycinamide + L-Glutamine + H2O → ADP + 2-(Formamido)-N1-(5-phospho-D-ribosyl)acetamidine + L-Glutamate + H+ + Phosphate  (cytosol)
   Genes: purL [ECUMN_2877]

11. Phosphoribosylaminoimidazole synthase (PRAIS), EC 6.3.3.1
   ATP + 2-(Formamido)-N1-(5-phospho-D-ribosyl)acetamidine → ADP + 5-amino-1-(5-phospho-D-ribosyl)imidazole + 2 H+ + Phosphate  (cytosol)
   Genes: purM [ECUMN_2813]

12. Phosphoribosylaminoimidazole carboxylase (AIRC2), EC 6.3.4.18
   5-amino-1-(5-phospho-D-ribosyl)imidazole + ATP + Bicarbonate → 5-phosphoribosyl-5-carboxyaminoimidazole + ADP + H+ + Phosphate  (cytosol)
   Genes: purK [ECUMN_0562]

13. Phosphoribosylaminoimidazolecarboxamide formyltransferase (AICART), EC 2.1.2.3
   10-Formyltetrahydrofolate + 5-Amino-1-(5-Phospho-D-ribosyl)imidazole-4-carboxamide ⇌ 5-Formamido-1-(5-phospho-D-ribosyl)imidazole-4-carboxamide + 5,6,7,8-Tetrahydrofolate  (cytosol)
   Genes: purH [ECUMN_4530]

14. IMP cyclohydrolase (IMPC), EC 2.1.2.3, 3.5.4.10
   H2O + IMP ⇌ 5-Formamido-1-(5-phospho-D-ribosyl)imidazole-4-carboxamide  (cytosol)
   Genes: purH [ECUMN_4530]

15. GAR transformylase-T (GART), EC 2.1.2.-
   ATP + Formate + N1-(5-Phospho-D-ribosyl)glycinamide → ADP + N2-Formyl-N1-(5-phospho-D-ribosyl)glycinamide + H+ + Phosphate  (cytosol)
   Genes: purT [ECUMN_2146]

16. Dihydroorotic acid (menaquinone-8) (DHORD5)
   (S)-Dihydroorotate + Menaquinone 8 → Menaquinol 8 + Orotate  (cytosol)
   Genes: pyrD [ECUMN_1134]

17. Orotidine-5'-phosphate decarboxylase (OMPDC), EC 4.1.1.23
   H+ + Orotidine 5'-phosphate → CO2 + UMP  (cytosol)
   Genes: pyrF [ECUMN_1584]

18. Phosphoribosylaminoimidazolesuccinocarboxamide synthase (PRASCSi_copy1), EC 6.3.2.6
   5-amino-1-(5-phospho-D-ribosyl)imidazole-4-carboxylate + L-Aspartate + ATP → (S)-2-[5-Amino-1-(5-phospho-D-ribosyl)imidazole-4-carboxamido]succinate + ADP + H+ + Phosphate  (cytosol)
   Genes: purC [ECUMN_2789]

19. Adenylosuccinate lyase (ADSL2r), EC 4.3.2.2
   (S)-2-[5-Amino-1-(5-phospho-D-ribosyl)imidazole-4-carboxamido]succinate ⇌ 5-Amino-1-(5-Phospho-D-ribosyl)imidazole-4-carboxamide + Fumarate  (cytosol)
   Genes: purB [ECUMN_1375]

20. Adenylsuccinate lyase (ADSL1r), EC 4.3.2.2
   N6-(1,2-Dicarboxyethyl)-AMP ⇌ AMP + Fumarate  (cytosol)
   Genes: purB [ECUMN_1375]

21. Fumarate dependent DHORD (DHORDfum), EC 1.3.98.1
   (S)-Dihydroorotate + Fumarate → Orotate + Succinate  (cytosol)

22. Phosphoribosylaminoimidazolesuccinocarboxamide synthase (PRASCSi_copy2), EC 6.3.2.6
   5-amino-1-(5-phospho-D-ribosyl)imidazole-4-carboxylate + L-Aspartate + ATP ⇌ (S)-2-[5-Amino-1-(5-phospho-D-ribosyl)imidazole-4-carboxamido]succinate + ADP + H+ + Phosphate  (cytosol)
   Genes: purC [ECUMN_2789]

23. Adenylosuccinate synthase (ADSS), EC 6.3.4.4
   L-Aspartate + GTP + IMP → N6-(1,2-Dicarboxyethyl)-AMP + GDP + 2 H+ + Phosphate  (cytosol)
   Genes: purA [ECUMN_4710]

24. GMP reductase (GMPR), EC 1.7.1.7
   GMP + 2 H+ + Nicotinamide adenine dinucleotide phosphate - reduced → IMP + Nicotinamide adenine dinucleotide phosphate + Ammonium  (cytosol)
   Genes: guaC [ECUMN_0102]

25. IMP dehydrogenase (IMPD), EC 1.1.1.205
   H2O + IMP + Nicotinamide adenine dinucleotide → H+ + Nicotinamide adenine dinucleotide - reduced + Xanthosine 5'-phosphate  (cytosol)
   Genes: guaB [ECUMN_2824]

26. GMP synthase (GMPS2), EC 6.3.5.2
   ATP + L-Glutamine + H2O + Xanthosine 5'-phosphate → AMP + L-Glutamate + GMP + 2 H+ + Diphosphate  (cytosol)
   Genes: guaA [ECUMN_2823]